Organism: Escherichia coli K-12 MG1655
Source: RegulonDB 14.5
Location: 2922535-2924113, reverse strand
Promoter sequences: the transcription start is the capital letter

Genes in order:
1. yqcC (b2792): DUF446 domain-containing protein YqcC
2. truC (b2791): tRNA pseudouridine65 synthase
3. yqcA (b2790): putative flavodoxin YqcA

Transcription units:
- yqcC, truC, yqcA. Weak evidence.

Operon: yqcC-truC-yqcA
